MNXR168277: tRNA (guanine(26)-N(2))-dimethyltransferase

Reaction: guanosine(26) in tRNA + 2 S-adenosyl-L-methionine = N(2)-dimethylguanosine(26) in tRNA + 2 S-adenosyl-L-homocysteine
Not balanced or not checked.
Compounds:
- guanosine(26) in tRNA (MNXM1090063; rheaG:10359)
- S-adenosyl-L-methionine (MNXM1363767; chebi:59789), C15H23N6O5S, charge 1, SMILES C[S+](CC[C@H]([NH3+])C(=O)[O-])C[C@H]1O[C@@H](N2C=NC3=C2N=CN=C3N)[C@H](O)[C@@H]1O
- N(2)-dimethylguanosine(26) in tRNA (MNXM1090064; rheaG:10360)
- S-adenosyl-L-homocysteine (MNXM1102167; chebi:57856), C14H20N6O5S, charge 0, SMILES NC1=NC=NC2=C1N=CN2[C@@H]1O[C@H](CSCC[C@H]([NH3+])C(=O)[O-])[C@@H](O)[C@H]1O
EC numbers: 2.1.1.216 (tRNA (guanine(26)-N(2))-dimethyltransferase)

The same reaction in each source database:
- Rhea 43140: guanosine(26) in tRNA + 2 S-adenosyl-L-methionine = N(2)-dimethylguanosine(26) in tRNA + 2 S-adenosyl-L-homocysteine + 2 H(+)
